Curated chemical-gene interactions, Comparative Toxicogenomics Database
Organism: Bos taurus

The compound analog results in decreased activity of protein:
- XDH (PMID 6547745)

Interactions in context:
- the compound inhibits the reaction [[PNP protein co-treated with Dithiothreitol co-treated with Inosine] results in increased reduction of arsenic acid] (PMID 12388830)

Compound: Guanine (MeSH D006147)
